Lipoprotein biosynthesis (signal peptide cleavage) in Streptococcus pyogenes serotype M3 (strain ATCC BAA-595 / MGAS315)

Class: Protein modification

Member: Lipoprotein signal peptidase, gene lspA (SpyM3_0556), UniProt P0DC20, EC 3.4.23.36
  Release of signal peptides from bacterial membrane prolipoproteins. Hydrolyzes -Xaa-Yaa-Zaa-|-(S,diacylglyceryl)Cys-, in which Xaa is hydrophobic (preferably Leu), and Yaa (Ala or Ser) and Zaa (Gly or Ala) have small, neutral side chains.
  Location: Cell membrane; Multi-pass membrane protein
  Function: This protein specifically catalyzes the removal of signal peptides from prolipoproteins.
  Evidence for the pathway: by sequence model
